MNXR99641: Fumarate reductase

Reaction: ubiquinone-8 (MNXM1368798) + succinate (MNXM25) = ubiquinol-8 (MNXM191) + fumarate (MNXM737340)
Mass and charge balanced.
EC numbers: 1.3.5.1 (succinate dehydrogenase); 1.3.99.1 (Deleted entry)

The same reaction in each source database:
- BiGG FRD7 (Fumarate reductase): Ubiquinone-8 + Succinate = Fumarate + Ubiquinol-8
- BiGG SUCDH_q8_m (Succinate dehydrogenase (ubiquinone)): Fumarate + Ubiquinol-8 = Succinate + Ubiquinone-8
- BiGG SUCDi (Succinate dehydrogenase (irreversible)): Fumarate + Ubiquinol-8 = Ubiquinone-8 + Succinate
- Rhea 29187: ubiquinone-8 + succinate = ubiquinol-8 + fumarate
- ModelSEED rxn09272 (fumarate reductase complex (i.e. FRD, involved in anaerobic respiration, repressed in aerobic respiration); SUCCINATE-DEHYDROGENASE-UBIQUINONE-RXN.c.metaexp.CPD-9956_UBIQUINONE-8; Succinate dehydrogenase (ubiquinone); Succinic dehydrogenase; complex II; menaquinol: fumarate oxidoreductase; succinate dehydrogenase (irreversible); succinate dehydrogenase (ubiquinone); succinate dehydrogenase complex (i. e. SDH, involved in aerobic respiration, repressed in anaerobic respiration); succinate:ubiquinone oxidoreductase; succinic dehydrogenase): Succinate + Ubiquinone-8 = Fumarate + Ubiquinol-8
- ModelSEED rxn27238 (fumarate reductase complex (i.e. FRD, involved in anaerobic respiration, repressed in aerobic respiration); SUCCINATE-DEHYDROGENASE-UBIQUINONE-RXN.m.metaexp.CPD-9956_UBIQUINONE-8; Succinate dehydrogenase (ubiquinone); Succinic dehydrogenase; complex II; menaquinol: fumarate oxidoreductase; succinate dehydrogenase (irreversible); succinate dehydrogenase (ubiquinone); succinate dehydrogenase complex (i. e. SDH, involved in aerobic respiration, repressed in anaerobic respiration); succinate:ubiquinone oxidoreductase; succinic dehydrogenase): Succinate + Ubiquinone-8 = Fumarate + Ubiquinol-8
- ModelSEED rxn37566 (fumarate reductase complex (i.e. FRD, involved in anaerobic respiration, repressed in aerobic respiration); SUCCINATE-DEHYDROGENASE-UBIQUINONE-RXN.p.metaexp.CPD-9956_UBIQUINONE-8; Succinate dehydrogenase (ubiquinone); Succinic dehydrogenase; complex II; menaquinol: fumarate oxidoreductase; succinate dehydrogenase (irreversible); succinate dehydrogenase (ubiquinone); succinate dehydrogenase complex (i. e. SDH, involved in aerobic respiration, repressed in anaerobic respiration); succinate:ubiquinone oxidoreductase; succinic dehydrogenase): Succinate + Ubiquinone-8 = Fumarate + Ubiquinol-8
- ModelSEED rxn37641 (fumarate reductase complex (i.e. FRD, involved in anaerobic respiration, repressed in aerobic respiration); SUCCINATE-DEHYDROGENASE-UBIQUINONE-RXN.c.plantexp.UBIQUINOL-8_UBIQUINONE-8; Succinic dehydrogenase; complex II; menaquinol: fumarate oxidoreductase; succinate dehydrogenase (ubiquinone); succinate dehydrogenase complex (i. e. SDH, involved in aerobic respiration, repressed in anaerobic respiration)): Succinate + Ubiquinone-8 = Fumarate + ubiquinol(8)
- ModelSEED rxn37642 (fumarate reductase complex (i.e. FRD, involved in anaerobic respiration, repressed in aerobic respiration); SUCCINATE-DEHYDROGENASE-UBIQUINONE-RXN.m.plantexp.UBIQUINOL-8_UBIQUINONE-8; Succinic dehydrogenase; complex II; menaquinol: fumarate oxidoreductase; succinate dehydrogenase (ubiquinone); succinate dehydrogenase complex (i. e. SDH, involved in aerobic respiration, repressed in anaerobic respiration)): Succinate + Ubiquinone-8 = Fumarate + ubiquinol(8)
- ModelSEED rxn37644 (fumarate reductase complex (i.e. FRD, involved in anaerobic respiration, repressed in aerobic respiration); SUCCINATE-DEHYDROGENASE-UBIQUINONE-RXN.w.plantexp.UBIQUINOL-8_UBIQUINONE-8; Succinic dehydrogenase; complex II; menaquinol: fumarate oxidoreductase; succinate dehydrogenase (ubiquinone); succinate dehydrogenase complex (i. e. SDH, involved in aerobic respiration, repressed in anaerobic respiration)): Succinate + Ubiquinone-8 = Fumarate + ubiquinol(8)
- ModelSEED rxn38714 (SUCCINATE-DEHYDROGENASE-UBIQUINONE-RXN.e.maizeexp.CPD-9956_UBIQUINONE-8; Succinate dehydrogenase (ubiquinone); Succinic dehydrogenase; complex II; fumarate reductase complex (i.e. FRD, involved in anaerobic respiration, repressed in aerobic respiration); menaquinol: fumarate oxidoreductase; succinate dehydrogenase (irreversible); succinate dehydrogenase (ubiquinone); succinate dehydrogenase complex (i. e. SDH, involved in aerobic respiration, repressed in anaerobic respiration); succinate:ubiquinone oxidoreductase; succinic dehydrogenase): Succinate + Ubiquinone-8 = Fumarate + Ubiquinol-8
- ModelSEED rxn38716 (SUCCINATE-DEHYDROGENASE-UBIQUINONE-RXN.n.maizeexp.CPD-9956_UBIQUINONE-8; Succinate dehydrogenase (ubiquinone); Succinic dehydrogenase; complex II; fumarate reductase complex (i.e. FRD, involved in anaerobic respiration, repressed in aerobic respiration); menaquinol: fumarate oxidoreductase; succinate dehydrogenase (irreversible); succinate dehydrogenase (ubiquinone); succinate dehydrogenase complex (i. e. SDH, involved in aerobic respiration, repressed in anaerobic respiration); succinate:ubiquinone oxidoreductase; succinic dehydrogenase): Succinate + Ubiquinone-8 = Fumarate + Ubiquinol-8
- ModelSEED rxn38993 (Succinic dehydrogenase; SUCCINATE-DEHYDROGENASE-UBIQUINONE-RXN.w.chlamyexp.CPD-9956_UBIQUINONE-8; Succinate dehydrogenase (ubiquinone); complex II; fumarate reductase complex (i.e. FRD, involved in anaerobic respiration, repressed in aerobic respiration); menaquinol: fumarate oxidoreductase; succinate dehydrogenase (irreversible); succinate dehydrogenase (ubiquinone); succinate dehydrogenase complex (i. e. SDH, involved in aerobic respiration, repressed in anaerobic respiration); succinate:ubiquinone oxidoreductase; succinic dehydrogenase): Succinate + Ubiquinone-8 = Fumarate + Ubiquinol-8
- VMH FRD7: Fumarate + Ubiquinol-8 => Succinate + Ubiquinone-8
- VMH SUCDi: Succinate + Ubiquinone-8 => Fumarate + Ubiquinol-8
